# References for The Urea/Amide Channel (UAC) Family (TC 1.A.29)

Gray, L.R., S.X. Gu, M. Quick, and S. Khademi. (2011). Transport kinetics and selectivity of HpUreI, the urea channel from Helicobacter pylori. Biochemistry 50: 8656-8663.
Huysmans GH., Chan N., Baldwin JM., Postis VL., Tzokov SB., Deacon SE., Yao SY., Young JD., McPherson MJ., Bullough PA. and Baldwin SA. (2012). A urea channel from Bacillus cereus reveals a novel hexameric structure. Biochem J. 445(2):157-66.
Sachs, G., J.A. Kraut, Y. Wen, J. Feng, and D.R. Scott. (2006). Urea transport in bacteria: acid acclimation by gastric Helicobacter spp. J. Membr. Biol. 212: 71-82.
Scott, D.R., E.A. Marcus, Y. Wen, S. Singh, J. Feng, and G. Sachs. (2010). Cytoplasmic histidine kinase (HP0244)-regulated assembly of urease with UreI, a channel for urea and its metabolites, CO2, NH3, and NH4+, is necessary for acid survival of Helicobacter pylori. J. Bacteriol. 192: 94-103.
Strugatsky D., McNulty R., Munson K., Chen CK., Soltis SM., Sachs G. and Luecke H. (2013). Structure of the proton-gated urea channel from the gastric pathogen Helicobacter pylori. Nature. 493(7431):255-8.
Weeks, D.L. and G. Sachs. (2001). Sites of pH regulation of the urea channel of Helicobacter pylori. Mol. Microbiol. 40: 1249-1259.
Weeks, D.L., G. Gushansky, D.R. Scott, and G. Sachs. (2004). Mechanism of proton gating of a urea channel. J. Biol. Chem. 279: 9944-9950.
Weeks, D.L., S. Eskandari, D.R. Scott, and G. Sachs. (2000). A H+-gated urea channel: the link between Helicobacter pylori urease and gastric colonization. Science 287: 482-485.
Wilson, S.A., R.J. Williams, L.H. Pearl, and R.E. Drew. (1995). Identification of two new genes in the Pseudomonas aeruginosa amidase operon, encoding an ATPase (AmiB) and a putative integral membrane protein (AmiS). J. Biol. Chem. 270: 18818-18824.